G protein-coupled receptor kinase 2 promotes cardiac hypertrophy
G protein-coupled receptor kinase 2 promotes cardiac hypertrophy. Philipp Schlegel, et al. PLoS One. 2017;12(7):e0182110. PMC5536362, F8

(A, B) GRK2 knockout attenuates regulator of calcineurin 1 (RCAN) transcription and thus NFAT activation following transverse aortic constriction. (B) Experimental protocol. Transverse aortic constriction (TAC), organ harvest at study end (Harvest). (C) mRNA expression of NFAT dependent RCAN in GRK2KO mice and respective WT control mice at 1 day and 4 days following TAC operation. n = 4 for sham WT (d1+d4), n = 4 for sham KO (d1+d4), n = 8–10 for TAC WT (d1+d4) and n = 9–10 for TAC GRK2 group (d1+d4). *** P < 0.001. (C) Illustration of proposed signaling pathway for G-protein coupled receptor kinase 2 (GRK2) mediated cardiac hypertrophy. Angiotensin II (ANG II), phenylephrine (PE), phosphoinositide 3-kinase γ (PI3Kγ), protein kinase B (Akt), glycogen synthase kinase 3 β (GSK3β), nuclear factor of activated T-cells (NFAT).

Text mining of the figure suggests these Homo sapiens genes: GRK2, GSK3B, HPRT1
Text mining of the figure suggests these Mus musculus genes: di, Grk2, Gsk3b, Hprt1
